Organism: Escherichia coli O139:H28 (strain E24377A / ETEC)

Sub-pathway: S-adenosyl-L-methionine from L-methionine
Step 1 of 1: S-adenosylmethionine synthase, gene metK (EcE24377A_3284), UniProt A7ZR64, EC 2.5.1.6
  L-methionine + ATP + H2O = S-adenosyl-L-methionine + phosphate + diphosphate [RHEA:21080]
  Cofactors: Mg(2+), K(+)
  Location: Cytoplasm
  Evidence for the pathway: by sequence model

Pathway: S-adenosyl-L-methionine biosynthesis (amino-acid biosynthesis) in Escherichia coli O139:H28 (strain E24377A / ETEC).
